Galactose Metabolism
Source: PathBank, through Pathway Commons. Organism: Homo sapiens.
Genes (14): AKR1B1, B4GALT1, G6PC1, GAA, GALE, GALK1, GALT, GCK, GLA, GLB1, HK1, LCT, PGM1, UGP2
Small molecules (31): 3-O-beta-D-galactopyranosyl-sn-glycerol; ADP; ATP; D-glucitol; D-glucopyranose; D-glucopyranose 1-phosphate; D-glucopyranose 6-phosphate; D-mannopyranose; Raffinose; UDP; UDP-D-glucose; UDP-alpha-D-galactose; UTP; alditol; alpha-D-galactose; alpha-D-galactose 1-phosphate; alpha-D-galactosyl-(1->3)-1D-myo-inositol; alpha-D-glucose; alpha-lactose; beta-D-fructofuranose; diphosphate(4-); epimelibiose; galactan; galactitol; manninotriose; melibiitol; melibiose; myo-inositol; phosphate(3-); stachyose; sucrose
The pairs below are inferred automatically from reactions and complexes. Any citations are for those, not for the pair itself.

Binary relations derived from the pathway's reactions:
- AKR1B1 catalyses a step that precedes the step catalysed by GCK.
- B4GALT1 catalyses a step that precedes the step catalysed by LCT [PMID 6786877, 11947697].
- GALE catalyses a step that precedes the step catalysed by UGP2 [PMID 9119383, 11117433].
- GALK1 catalyses a step that precedes the step catalysed by GALE; GALT [PMID 1897530, 2011574, 7542884, 8198125, 8551426, 12694189 and 1 more].
- GALT catalyses a step that precedes the step catalysed by UGP2 [PMID 1897530, 2011574, 5348606, 5427280, 8631325].
- GCK catalyses a step that precedes the step catalysed by G6PC1; PGM1 [PMID 1871135, 2533352, 4829444, 7150652, 7902568, 8325892 and 8 more].
- GLA catalyses a step that precedes the step catalysed by AKR1B1, GAA.
- GLB1 catalyses a step that precedes the step catalysed by AKR1B1, GALK1, GLA, LCT.
- LCT catalyses a step that precedes the step catalysed by B4GALT1 [PMID 6786877, 11947697, 12594539]; GALK1.
- UGP2 catalyses a step that precedes the step catalysed by GALT [PMID 1897530, 2011574, 5348606, 5427280, 8198125, 8551426 and 2 more]; PGM1 [PMID 4829444, 9119383].
- Each of UDP-D-glucose, diphosphate(4-) is consumed under control of UGP2.
- ATP is consumed under control of GALK1, GCK.
- Each of 3-O-beta-D-galactopyranosyl-sn-glycerol, stachyose, myo-inositol, alpha-D-galactosyl-(1->3)-1D-myo-inositol, alditol, D-glucitol, melibiitol, melibiose, manninotriose, Raffinose, D-mannopyranose, epimelibiose is consumed under control of GLA.
- D-glucopyranose 1-phosphate is consumed under control of GALT, PGM1.
- alpha-D-glucose is consumed under control of G6PC1, LCT; GCK [PMID 1502186, 1545870, 1570017, 1871135, 7150652, 8325892 and 8 more]; HK1 [PMID 1871135, 7150652, 7655856, 8325892, 8786021, 9493266 and 5 more].
- sucrose is consumed under control of GAA.
- phosphate(3-) is consumed under control of G6PC1.
- alpha-D-galactose is consumed under control of AKR1B1, GLA, LCT; GALK1 [PMID 12694189].
- Each of alpha-lactose, galactan is consumed under control of GLB1.
- D-glucopyranose is consumed under control of B4GALT1 [PMID 11419947, 11947697].
- UDP-alpha-D-galactose is consumed under control of B4GALT1, GALE, GALT.
- UDP-D-glucose is used to produce UTP [PMID 17478001]; D-glucopyranose 1-phosphate.
- ATP is used to produce ADP, D-glucopyranose 6-phosphate, alpha-D-galactose 1-phosphate.
- 3-O-beta-D-galactopyranosyl-sn-glycerol is used to produce alditol, alpha-D-galactose.
- D-glucopyranose 1-phosphate is used to produce D-glucopyranose 6-phosphate, UDP-D-glucose, alpha-D-galactose 1-phosphate.
- stachyose is used to produce Raffinose, alpha-D-galactose.
- myo-inositol is used to produce alpha-D-galactosyl-(1->3)-1D-myo-inositol.
- alpha-D-galactosyl-(1->3)-1D-myo-inositol is used to produce alpha-D-galactose, myo-inositol.
- alditol is used to produce 3-O-beta-D-galactopyranosyl-sn-glycerol.
- D-glucitol is used to produce melibiitol.
- alpha-D-glucose is used to produce ADP, D-glucopyranose 6-phosphate, alpha-lactose.
- sucrose is used to produce beta-D-fructofuranose; D-glucopyranose [PMID 1560017, 3143729].
- diphosphate(4-) is used to produce D-glucopyranose 1-phosphate, UTP.
- phosphate(3-) is used to produce D-glucopyranose 6-phosphate.
- melibiitol is used to produce D-glucitol, alpha-D-galactose.
- Each of melibiose, alpha-lactose, galactan is used to produce alpha-D-galactose.
- alpha-D-galactose is used to produce 3-O-beta-D-galactopyranosyl-sn-glycerol, ADP, alpha-D-galactose 1-phosphate, alpha-D-galactosyl-(1->3)-1D-myo-inositol, alpha-lactose, epimelibiose, galactitol, melibiitol.
- manninotriose is used to produce alpha-D-galactose, melibiose.
- Raffinose is used to produce alpha-D-galactose, sucrose.
- D-glucopyranose is used to produce UDP, alpha-lactose.
- D-mannopyranose is used to produce epimelibiose.
- epimelibiose is used to produce D-mannopyranose, alpha-D-galactose.
- UDP-alpha-D-galactose is used to produce UDP, UDP-D-glucose, alpha-D-galactose 1-phosphate, alpha-D-galactosyl-(1->3)-1D-myo-inositol, alpha-lactose.
- AKR1B1 controls production of galactitol [PMID 12704219].
- B4GALT1 controls production of UDP, alpha-lactose.
- G6PC1 controls production of D-glucopyranose 6-phosphate.
- GAA controls production of beta-D-fructofuranose; D-glucopyranose [PMID 3049072, 5466143].
- GALE controls production of UDP-D-glucose.
- GALK1 controls production of ADP; alpha-D-galactose 1-phosphate [PMID 7542884].
- GALT controls production of UDP-D-glucose, alpha-D-galactose 1-phosphate.
- GCK controls production of ADP; D-glucopyranose 6-phosphate [PMID 8325892].
- GLA controls production of 3-O-beta-D-galactopyranosyl-sn-glycerol, D-glucitol, D-mannopyranose, Raffinose, alditol, alpha-D-galactosyl-(1->3)-1D-myo-inositol, epimelibiose, melibiitol, melibiose, myo-inositol, sucrose; alpha-D-galactose [PMID 39940, 3014515, 7504405, 8370580, 8804427, 12471562 and 2 more].
- GLB1 controls production of alpha-D-galactose [PMID 1907800, 1928092, 5822067, 8370580, 10942779, 15714521 and 2 more].
- HK1 controls production of D-glucopyranose 6-phosphate [PMID 1637300].
- LCT controls production of alpha-lactose.
- PGM1 controls production of D-glucopyranose 6-phosphate [PMID 2533352].
- UGP2 controls production of D-glucopyranose 1-phosphate, UTP.
- UDP-D-glucose reacts with diphosphate(4-).
- ATP reacts with alpha-D-galactose, alpha-D-glucose.
- Each of D-glucopyranose 1-phosphate, D-glucopyranose reacts with UDP-alpha-D-galactose.
- Each of myo-inositol, alditol, D-glucitol reacts with alpha-D-galactose.
- alpha-D-glucose reacts with alpha-D-galactose, phosphate(3-).
- alpha-D-galactose reacts with D-mannopyranose.